MAP4K2
Type: protein
Organism: Homo sapiens
Identifier: Q12851
Protein name: Mitogen-activated protein kinase kinase kinase kinase 2

Curated causal relations that act on it:
- TRAF2 (TNF receptor-associated factor 2) up-regulates MAP4K2 by binding.
  Evidence (PMID 9712898; Homo sapiens): Both full-lenght gck and the gck-ctd can form complexes in vivo with traf2.
- MAP4K2 (Mitogen-activated protein kinase kinase kinase kinase 2) up-regulates the activity of MAP4K2 by phosphorylation at Ser170 (ASVAKRRsFIGTPYW).
  Evidence (PMID 37595580; Homo sapiens, HEK-293A cell): MAP4K2 is autophosphorylated at S170 for activation
- MAPK8IP1 (C-Jun-amino-terminal kinase-interacting protein 1) down-regulates MAP4K2 by binding.
  Evidence (PMID 10702297; Homo sapiens, HEK-293 cell): DLK mutants were used to demonstrate that a DLK leucine zipper-leucine zipper interaction is necessary for DLK dimerization and to show that DLK dimerization mediated by the leucine zipper domain is prerequisite for DLK activity and subsequent activation of stress-activated protein kinase (SAPK).